A KEGG ortholog group

Pathways
Cytokine-cytokine receptor interaction (map04060)
Viral protein interaction with cytokine and cytokine receptor (map04061)
Chemokine signaling pathway (map04062)
IL-17 signaling pathway (map04657)
Asthma (map05310)

Diseases
Asthma (H00079)
HIV infection (H01563)

Functional classification
KEGG Orthology (KO) > Brite Hierarchies > Protein families: signaling and cellular processes > Cytokines and neuropeptides
Cytokines and neuropeptides > Cytokines > Chemokines

The ortholog described above: C-C motif chemokine 11
KEGG ortholog K16597
Symbol: CCL11

Genes in model organisms
Homo sapiens (human): CCL11
Mus musculus (house mouse): Ccl11
Rattus norvegicus (rat): Ccl11

References
Ponath PD et al. Cloning of the human eosinophil chemoattractant, eotaxin. Expression, receptor binding, and functional properties suggest a mechanism for the selective recruitment of eosinophils. J Clin Invest 97:604-12 (1996) PMID:8609214
